diallyl tetrasulfide
Homo sapiens, Comparative Toxicogenomics Database, MeSH C431585

Diallyl tetrasulfide results in increased expression of mRNA:
- GCLC, GCLM, HMOX1, NCF2, SLC6A6, SQSTM1 (PMID 34887701)
